Target: CHRNA4+CHRNB2
Organism: Homo sapiens
Identifier: complex of P17787_P43681

Regulation collected from pathway and interaction resources:
- CHAT+SLC10A4 complex acts on CHRNA4+CHRNB2 [CellChatDB, CellPhoneDB; PMID 25176177, 33674322]
- CHAT+SLC18A3 complex acts on CHRNA4+CHRNB2 [CellChatDB, CellPhoneDB; PMID 33674322]
- CHAT+SLC5A7 complex acts on CHRNA4+CHRNB2 [CellChatDB, CellPhoneDB; PMID 33674322]
- Signalling regulators without a cited paper, each acts on CHRNA4+CHRNB2: CHAT [CellPhoneDB]

Intercellular roles and location: cell surface, extracellular, ion channel, plasma membrane, receptor, transmembrane, transporter